# At1g06800 (Phospholipase A1-Igamma1, chloroplastic, Q941F1, 1), Arabidopsis thaliana

Lipid metabolism enzyme curated in SwissLipids (SLP:000001919). Curated reactions: 3.

1. 1,2-dihexadecanoyl-sn-glycero-3-phosphocholine + H2O => H+ + hexadecanoate + 2-hexadecanoyl-sn-glycero-3-phosphocholine (RHEA:40488)
2. 1 H2O + 1 1,2-diacyl-3-beta-D-galactosyl-sn-glycerol => 1 Fatty acids + 1 H+ + 1 an acyl-3-O-(beta-D-galactosyl)-sn-glycerol (RHEA:57085)
3. 1,2-diacyl-3-O-[α-D-galactosyl-(1→6)-β-D-galactosyl]-sn-glycerol + H2O => a fatty acid + acyl-3-O-[α-D-galactosyl-(1→6)-β-D-galactosyl]-sn-glycerol + H+ (RHEA:48373)